Ortholog: dynein axonemal assembly factor 11
KEGG ortholog K19753
Symbol: LRRC6, DNAAF11

Diseases:
- Primary ciliary dyskinesia (H00564)

Functional classification:
- KEGG Orthology (KO) > Brite Hierarchies > Protein families: signaling and cellular processes > Cilium and associated proteins
- KEGG Orthology (KO) > Brite Hierarchies > Protein families: signaling and cellular processes > Cytoskeleton proteins
- Cilium and associated proteins > Motile cilia and associated proteins > Dynein assembly factors
- Cytoskeleton proteins > Eukaryotic cytoskeleton proteins > Microtubules > Tubulin-binding proteins > Dyneins > Dynein-related proteins

Genes in model organisms:
- Homo sapiens (human): DNAAF11
- Mus musculus (house mouse): Dnaaf11
- Drosophila melanogaster (fruit fly): tilB
- Rattus norvegicus (rat): Dnaaf11
- Danio rerio (zebrafish): dnaaf11

References:
- Kott E et al. Loss-of-function mutations in LRRC6, a gene essential for proper axonemal assembly of inner and outer dynein arms, cause primary ciliary dyskinesia. Am J Hum Genet 91:958-64 (2012) doi:10.1016/j.ajhg.2012.10.003
